MNXR107586: glutaryl-CoA:enzyme-N6-(dihydrolipoyl)lysine S-glutaryltransferase

Reaction: glutaryl-CoA + Enzyme N6-(dihydrolipoyl)lysine = CoA + [Dihydrolipoyllysine-residue succinyltransferase] S-glutaryldihydrolipoyllysine
Not balanced or not checked.
Compounds:
- glutaryl-CoA (MNXM1104451; chebi:57378), C26H37N7O19P3S, charge -5, SMILES CC(C)(COP(=O)([O-])OP(=O)([O-])OC[C@H]1O[C@@H](N2C=NC3=C2N=CN=C3N)[C@H](O)[C@@H]1OP(=O)([O-])[O-])[C@@H](O)C(=O)NCCC(=O)NCCSC(=O)CCCC(=O)[O-]
- Enzyme N6-(dihydrolipoyl)lysine (MNXM731216; keggC:C15973), C8H16NOS2*, charge 0, SMILES [*]NC(=O)CCCC[C@@H](S)CCS
- CoA (MNXM727276; chebi:57287), C21H32N7O16P3S, charge -4, SMILES CC(C)(COP(=O)([O-])OP(=O)([O-])OC[C@H]1O[C@@H](N2C=NC3=C2N=CN=C3N)[C@H](O)[C@@H]1OP(=O)([O-])[O-])[C@@H](O)C(=O)NCCC(=O)NCCS
- [Dihydrolipoyllysine-residue succinyltransferase] S-glutaryldihydrolipoyllysine (MNXM740465; keggC:C06157), C13H22NO4S2*, charge 0, SMILES [*]NC(=O)CCCC[C@@H](S)CCSC(=O)CCCC(=O)O
EC numbers: 2.3.1.61 (dihydrolipoyllysine-residue succinyltransferase)

The same reaction in each source database:
- KEGG R02571 (glutaryl-CoA:enzyme-N6-(dihydrolipoyl)lysine S-glutaryltransferase): Glutaryl-CoA + Enzyme N6-(dihydrolipoyl)lysine <=> CoA + [Dihydrolipoyllysine-residue succinyltransferase] S-glutaryldihydrolipoyllysine
